GARRE1 (Homo sapiens): relations recorded in Comparative Toxicogenomics Database

GARRE1 is affected by all-trans-retinoic acid [PMID 33167477]; benzo[a]pyrene [PMID 27901495]; bisphenol A [PMID 31601247]; cadmium atom [PMID 35301059]; caffeine [PMID 35688186]; copper(II) sulfate [PMID 19549813]; cyclosporin A [PMID 20106945]; doxorubicin [PMID 29803840]; leflunomide [PMID 28988120]; methylparaben [PMID 31745603]; paracetamol [PMID 29067470]; temozolomide [PMID 31758290]; trichostatin A [PMID 28542535]; urethane [PMID 28818685]; valproic acid [PMID 25979313].